Secondary metabolite biosynthesis in Stemphylium lycopersici (Tomato gray leaf spot disease fungus) (Thyrospora lycopersici)

Class: Secondary metabolite biosynthesis

Member: Atrochrysone carboxylic acid synthase, gene DDE83_006646, UniProt A0A364MYU4, EC 2.3.1.-
  holo-[ACP] + 8 malonyl-CoA + 8 H(+) => (3R)-atrochrysone 2-carbonyl-[ACP] + 8 CO2 + 8 CoA + 2 H2O [RHEA:64232] PMID:31028901
  Cofactors: pantetheine 4'-phosphate
  Function: Non-reducing polyketide synthase; part of the gene cluster that mediates the biosynthesis of monodictyphenone, a prenyl xanthone derivative (PubMed:31028901). Within the pathway, the atrochrysone carboxylic acid synthase catalyzes the first step which corresponds to the formation of the octaketide atrochrysone thioester from malonyl-CoA (PubMed:31028901).
  Evidence for the pathway: experimental (PMID:31028901)
Member: Atrochrysone carboxyl ACP thioesterase, gene DDE83_006652, UniProt A0A364MYA3, EC 3.1.2.-
  (3R)-atrochrysone 2-carbonyl-[ACP] + H2O => (3R)-atrochrysone 2-carboxylate + holo-[ACP] + H(+) [RHEA:64236] PMID:31028901
  Cofactors: Zn(2+)
  Function: Atrochrysone carboxyl ACP thioesterase; part of the gene cluster that mediates the biosynthesis of anthraquinones, compounds noted for their medicinal applications as antiviral, laxative, anti-inflammatory, immunosuppressive and antitumor agents (PubMed:31028901). Within the pathway, the atrochrysone carboxyl ACP thioesterase breaks the thioester bond to release the atrochrysone carboxylic acid from the atrochrysone carboxylic acid synthase (ACAS) (PubMed:31028901).
  Evidence for the pathway: experimental (PMID:31028901)
